Reaction: 2 Fe(III)-[cytochrome cL] (MNXM1090584) + a primary alcohol (MNXM730353) = 2 Fe(II)-[cytochrome cL] (MNXM1090585) + an aldehyde (MNXM277)
Not balanced or not checked.
Compounds:
- Fe(III)-[cytochrome cL] (MNXM1090584; rheaG:12863)
- a primary alcohol (MNXM730353; chebi:15734), CH3O*, charge 0, SMILES [*]CO
- Fe(II)-[cytochrome cL] (MNXM1090585; rheaG:12864)
- an aldehyde (MNXM277; chebi:17478), CHO*, charge 0, SMILES [*]C=O

The same reaction in each source database:
- Rhea: 2 Fe(III)-[cytochrome cL] + a primary alcohol = 2 Fe(II)-[cytochrome cL] + an aldehyde + 2 H(+)

Names: methanol dehydrogenase (cytochrome c)
EC numbers: 1.1.2.7 (methanol dehydrogenase (cytochrome c))
Source identifiers: Rhea 51004
MetaNetX MNXR169598
